# Medulloblastoma
KEGG disease H01667
Category: Cancer

Medulloblastoma is the most common embryonal CNS tumor of childhood and is likely composed of biologically different subsets of tumors arising from stem and/or progenitor cells of the cerebellum. Recently, four distinct molecular subgroups of medulloblastoma have been identified [WNT (wingless), SHH (sonic hedgehog), Group 3, and Group 4]. Nearly all (90 %) of WNT patients have somatic missense mutations in CTNNB1 which promote protein stabilization. Alterations in SHH subgroup most often fall within the Shh signalling pathway. The most common are somatic or germline inactivating alterations or loss of PTCH1 and SUFU, or somatic missense mutations activating SMO. Group 3 tumors are characterized by MYC amplification resulting in high MYC mRNA expression levels compared with SHH and Group 4 tumors.The most frequently mutated somatic gene in Group 4 medulloblastoma is KDM6A, a histone H3 Lys27 (H3K27) demethylase.

Genes
* PTCH1 (patched 1)
* PTCH2 (patched 2)
* ELP1 (elongator acetyltransferase complex subunit 1)
* SUFU (SUFU negative regulator of hedgehog signaling)
* SMO (smoothened, frizzled class receptor)
* AXIN1 (axin 1)
* AXIN2 (axin 2)
* APC (APC regulator of Wnt signaling pathway; APC regulator of Wnt signaling pathway 2)
* CTNNB1 (catenin beta 1)
* TP53 (tumor protein p53)
* NF2 (NF2, moesin-ezrin-radixin like (MERLIN) tumor suppressor)
* MEN1 (menin 1)
* KDM6A (lysine demethylase 6A)
* BRCA2 (BRCA2 DNA repair associated)
* GPR161 (G protein-coupled receptor 161)
* MYC (amplification) (MYC proto-oncogene, bHLH transcription factor)
* OTX2 (amplification) (orthodenticle homeobox 2)
* TERT (amplification) (telomerase reverse transcriptase)
* MDM2 (amplification) (MDM2 proto-oncogene)

Pathways
* Wnt signaling pathway (hsa04310)
* Hedgehog signaling pathway (hsa04340)
* Cadherin signaling (hsa04519)

Networks
* Cadherin signaling (nt06549)

Drugs
* Carmustine

Classification
* Human diseases in ICD-11 classification > 02 Neoplasms > Neoplasms of central nervous system or related structures > 2A00  Primary neoplasms of brain
* Pathway-based classification of diseases > Cellular processes > nt06549  Cadherin signaling
* Cancer-associated carbohydrates [br08441.html]

Cross-references
* ICD-11: 2A00.10
* MeSH: D008527
* OMIM: 155255

References
* de Bont JM et al. Biological background of pediatric medulloblastoma and ependymoma: a review from a translational research perspective. Neuro Oncol 10:1040-60 (2008) PMID:18676356 [GENE]
* Skowron P et al. Genetic and molecular alterations across medulloblastoma subgroups. J Mol Med (Berl) 93:1075-84 (2015) doi:10.1007/s00109-015-1333-8
* Gopalakrishnan V et al. Medulloblastoma development: tumor biology informs treatment decisions. CNS Oncol 4:79-89 (2015) doi:10.2217/cns.14.58
* Gajjar AJ and Robinson GW. Medulloblastoma-translating discoveries from the bench to the bedside. Nat Rev Clin Oncol 11:714-22 (2014) PMID:25348790 [ICD-O-3]
* Waszak SM et al. Germline Elongator mutations in Sonic Hedgehog medulloblastoma. Nature 580:396-401 (2020) PMID:32296180 [ELP1]
* Begemann M et al. Germline GPR161 Mutations Predispose to Pediatric Medulloblastoma. J Clin Oncol 38:43-50 (2020) PMID:31609649 [GPR161]
* Hirsch B et al. Association of biallelic BRCA2/FANCD1 mutations with spontaneous chromosomal instability and solid tumors of childhood. Blood 103:2554-9 (2004) PMID:14670928 [BRCA2]
